EC 1.3.1.107: sanguinarine reductase (BRENDA)
Reaction: dihydrochelirubine + NAD(P)+ = chelirubine + NAD(P)H + H+
Class: Oxidoreductases > Acting on the CH-CH group of donors > With NAD+ or NADP+ as acceptor
Synonyms: SARED1
MetaCyc pathways: chelerythrine biosynthesis; sanguinarine and macarpine biosynthesis

Protein in Eschscholzia californica: SARED1 (D5JWB3) [Weiss 2006, Vogel 2010, Müller 2014]
Reaction and mechanism in Eschscholzia californica: dihydrochelirubine + NAD(P)+ = chelirubine + NAD(P)H + H+ ((2)) [Weiss 2006]; dihydrosanguinarine + NAD(P)+ = sanguinarine + NAD(P)H + H+ ((1)) [Weiss 2006]
Natural substrates and products in Eschscholzia californica: dihydrochelirubine + NAD(P)+ => chelirubine + NAD(P)H + H+ (key reaction of benzophenanthridine detoxification. Detoxifying the phytoalexin sanguinarine produced by Eschscholzia californica (California poppy) itself, when it binds to the cell wall of the poppy cell) [Weiss 2006]; dihydrosanguinarine + NAD(P)+ => sanguinarine + NAD(P)H + H+ (key reaction of benzophenanthridine detoxification. Detoxifying the phytoalexin sanguinarine produced by Eschscholzia californica (California poppy) itself, when it binds to the cell wall of the poppy cell) [Weiss 2006]
Substrates and products in Eschscholzia californica: chelerythrine + NAD(P)H + H+ -> dihydrochelerythrine + NAD(P)+ [Weiss 2006]; dihydrochelirubine + NADP+ => chelirubine + NADPH + H+ (dihydrochelirubine i.e. 5-methoxy-13-methyl-13,14-dihydro-2H,10H-[1,3]dioxolo[4,5-i][1,3]dioxolo[4',5':4,5]benzo[1,2-c]phenanthridinium. At alkaloid concentration below 0.1 mM, the reaction velocity is about threefold higher with NADPH than with NADH. Higher alkaloid concentrations cause the NADPH-dependent reduction to slow down, but not the NADH-driven reduction; product: chelirubine i.e. 5-methoxy-13-methyl-2H,10H-[1,3]dioxolo[4,5-i][1,3]dioxolo[4',5':4,5]benzo[1,2-c]phenanthridinium) [Weiss 2006]; dihydrosanguinarine + NAD+ => sanguinarine + NADH + H+ (dihydrosanguinarine i.e. 13-methyl-13,14-dihydro-2H,10H-[1,3]dioxolo[4,5-i][1,3]dioxolo[4',5':4,5]benzo[1,2-c]phenanthridine. At alkaloid concentration below 0.1 mM, the reaction velocity is about threefold higher with NADPH than with NADH. Higher alkaloid concentrations cause the NADPH-dependent reduction to slow down, but not the NADH-driven reduction; product: sanguinarine i.e. 13-methyl-2H,10H-[1,3]dioxolo[4,5-i][1,3]dioxolo[4',5':4,5]benzo[1,2-c]phenanthridinium) [Weiss 2006]; dihydrosanguinarine + NADP+ => sanguinarine + NADPH + H+ (dihydrosanguinarine i.e. 13-methyl-13,14-dihydro-2H,10H-[1,3]dioxolo[4,5-i][1,3]dioxolo[4',5':4,5]benzo[1,2-c]phenanthridine. At alkaloid concentration below 0.1 mM, the reaction velocity is about threefold higher with NADPH than with NADH. Higher alkaloid concentrations cause the NADPH-dependent reduction to slow down, but not the NADH-driven reduction; product: sanguinarine i.e. 13-methyl-2H,10H-[1,3]dioxolo[4,5-i][1,3]dioxolo[4',5':4,5]benzo[1,2-c]phenanthridinium) [Weiss 2006]; sanguinarine + NADH + H+ => dihydrosanguinarine + NAD+ (sanguinarine is converted 1.3times faster than chelerythrine. The reduction cannot be reversed by increasing the product concentrations, i.e. even a hundredfold excess of NAD(P)+ does not cause a detectable oxidation of added dihydrosanguinarine) [Weiss 2006]; sanguinarine + NADPH + H+ -> dihydrosanguinarine + NADP+ [Weiss 2006]; catalytic mechanism is as follows: the alkanolamine form of sanguinarine is fixed in a binding pocket, mainly consisting of hydrophobic amino acids, by the conserved residue Ser153. Both dioxolane rings of the alkaloid are bound by a triad of H-bonds originating from Cys157 connected to Asp158 and His161 and by the side chain of Lys175. Electron transfer is initiated by attacking the C6 of sanguinarine with the hydride ion of NADPH and the OH group at C6 with a proton originating from Ser153. The anionic form of Ser is then stabilized by the NH3+ group of Lys175. Removal of OH- followed by water formation completes the reduction process [Vogel 2010]
Cofactors in Eschscholzia californica: NADH (at alkaloid concentration below 0.1 mM, the reaction velocity is about threefold higher with NADPH than with NADH. Higher alkaloid concentrations cause the NADPH-dependent reduction to slow down, but not the NADH-driven reduction) [Weiss 2006]; NADH (below alkaloid substrate concentrations of 10 microM, the reaction velocity is about threefold higher with NADPH than with NADH and increases with the alkaloid concentration. Higher alkaloid concentrations cause the NADPH-dependent reduction to slow down, but not the NADH-driven reduction) [Weiss 2006]; NADPH (at alkaloid concentration below 0.1 mM, the reaction velocity is about threefold higher with NADPH than with NADH. Higher alkaloid concentrations cause the NADPH-dependent reduction to slow down, but not the NADH-driven reduction) [Weiss 2006]; NADPH (below alkaloid substrate concentrations of 10 microM, the reaction velocity is about threefold higher with NADPH than with NADH and increases with the alkaloid concentration. Higher alkaloid concentrations cause the NADPH-dependent reduction to slow down, but not the NADH-driven reduction) [Weiss 2006]
KM in Eschscholzia californica: 0.0095 mM for sanguinarine (pH 7.5, 22°C) [Weiss 2006]
Function in Eschscholzia californica: physiological function (RNAi-based silencing of sanguinarine reductase leads to displayed growth rates and morphology comparable to the wild type, but strains show either less or more of the slightly red color typical of benzophenanthridine producing cultures. Silenced strains give rise to mutants that either show a complete stop of elicitor-triggered alkaloid production or a burst of biosynthesis that severalfold surpasses the wild type level. The enzyme substrate, sanguinarine, inhibits phospholipase A2 at the plasma membrane, an initial component of the signal path towards expression of biosynthetic enzymes. The product, dihydrosanguinarine, inhibits enzymes of early biosynthesis, prior to reticuline formation. By tuning these steady states, sanguinarine reductase adjusts the capacity of alkaloid biosynthesis) [Müller 2014]
Localisation in Eschscholzia californica: soluble [Weiss 2006]
Variants in Eschscholzia californica: C157A (15.1% of wild-type activity) [Vogel 2010]; D158N (47.1% of wild-type activity) [Vogel 2010]; DELTA102-114 (2.5% of wild-type activity) [Vogel 2010]; F162P (22% of wild-type activity) [Vogel 2010]; H161A (15.6% of wild-type activity) [Vogel 2010]; M166L (64.5% of wild-type activity) [Vogel 2010]; S153A (4.0% of wild-type activity) [Vogel 2010]
Subunits in Eschscholzia californica: x * 29432, HPLC-MS [Weiss 2006]
Molecular weight in Eschscholzia californica: 29430 Da (HPLCmass spectrometry) [Weiss 2006]; 29432 Da (x * 29432, HPLC-MS) [Weiss 2006]
pH optimum in Eschscholzia californica: 6.5-7.5 [Weiss 2006]
Temperature optimum in Eschscholzia californica: 22 °C (assay at) [Weiss 2006]
Crystal structure in Eschscholzia californica: modeling of spatial conformation and catalytic site based on PDB entry 1XQ6 [Vogel 2010]
Cloning in Eschscholzia californica: expression in bacteria [Vogel 2010]
Names used in Eschscholzia californica: SARED1 [Weiss 2006]

References:
[Weiss 2006] Weiss, D.; Baumert, A.; Vogel, M.; Roos, W. Sanguinarine reductase, a key enzyme of benzophenanthridine detoxification (2006), Plant Cell Environ., 29, 291-302.
[Vogel 2010] Vogel, M.; Lawson, M.; Sippl, W.; Conrad, U.; Roos, W. Structure and mechanism of sanguinarine reductase, an enzyme of alkaloid detoxification (2010), J. Biol. Chem., 285, 18397-18406.
[Müller 2014] Müller, H.; Heinze, M.; Heinke, R.; Schmidt, J.; Roos, W. Self-regulation of phytoalexin production: a non-biosynthetic enzyme controls alkaloid biosynthesis in cultured cells of Eschscholzia californica (2014), Plant Cell Tissue Organ Cult., 119, 661-676.